Reaction catalysed:
- (3R)-atrochrysone + S-adenosyl-L-methionine = (R)-torosachrysone + S-adenosyl-L-homocysteine + H(+)
Rhea reactions: (3R)-atrochrysone + S-adenosyl-L-methionine = (R)-torosachrysone + S-adenosyl-L-homocysteine + H(+) (RHEA:84787)
Pathways recorded on its proteins:
- Secondary metabolite biosynthesis (1)

Swiss-Prot proteins (1 in 1 organisms):
- Calonarius odorifer (Mushroom) (Cortinarius odorifer): OMT1 (P0DYB5)

This is EC 2.1.1.404, atrochrysone 6-O-methyltransferase.
Class: Transferases (EC 2.-.-.-) > Transferring one-carbon groups (EC 2.1.-.-) > Methyltransferases (EC 2.1.1.-)
Comments:
- The enzyme was characterized from the mushroom Calonarius odorifer.
